Organism: Homo sapiens
Source: HGNC, mainclass

Members (22):
- FGF1, FGF10, FGF11, FGF12, FGF13, FGF14, FGF16, FGF17, FGF18, FGF19, FGF2, FGF20, FGF21, FGF22, FGF23, FGF3, FGF4, FGF5, FGF6, FGF7, FGF8, FGF9

Category: Fibroblast growth factor family